# NFE2L2 (NFE2 like bZIP transcription factor 2)

Organism: Homo sapiens
Source: TRRUST v2
Content: regulatory links found by sentence-based text mining and checked by hand

Activated targets (8):
- BRCA1 (BRCA1 DNA repair associated): PMID 23353771
- CAT (catalase): PMID 22493435
- CXCL8 (C-X-C motif chemokine ligand 8): PMID 21925595
- KRT16 (keratin 16): PMID 18629308
- MTHFR (methylenetetrahydrofolate reductase): PMID 16551619
- SOD1 (superoxide dismutase 1): PMID 22493435
- SOD2 (superoxide dismutase 2): PMID 22493435
- UGT2B7 (UDP glucuronosyltransferase family 2 member B7): PMID 18622263

Repressed targets (1):
- GCLC (glutamate-cysteine ligase catalytic subunit): PMID 22459801, 16054171

Targets reported both ways (4):
- CFTR (CF transmembrane conductance regulator): PMID 20309604
- GSTA1 (glutathione S-transferase alpha 1): PMID 16551619, 22459801
- HMOX1 (heme oxygenase 1): PMID 16551619, 21982894, 22484158, 22459801, 17942419, 24035498
- NQO1 (NAD(P)H quinone dehydrogenase 1): PMID 11013233, 22459801, 11035254

Targets, direction not stated (3):
- SDHB (succinate dehydrogenase complex iron sulfur subunit B): PMID 9492280
- GSS (glutathione synthetase): PMID 15890065, 22213475
- HBB (hemoglobin subunit beta): PMID 15206576
